Left side:
- (S)-nicotine [(S)-nicotinium(1+)]: CHEBI:59806; formula C10H15N2, charge 1; SMILES C[NH+]1CCC[C@H]1c1cccnc1
- reduced [NADPH--hemoprotein reductase]: GENERIC:11964; reactive part FMNH2 (CHEBI:57618)
- O2 [dioxygen]: CHEBI:15379; formula O2, charge 0; SMILES O=O
Right side:
- (S)-nornicotine [(S)-nornicotine(1+)]: CHEBI:190184; formula C9H13N2, charge 1; SMILES c1cncc([C@@H]2CCC[NH2+]2)c1
- formaldehyde: CHEBI:16842; formula CH2O, charge 0; SMILES C=O
- oxidized [NADPH--hemoprotein reductase]: GENERIC:11965; reactive part FMN (CHEBI:58210)
- H2O [water]: CHEBI:15377; formula H2O, charge 0; SMILES O
- H(+) [hydron]: CHEBI:15378; formula H, charge 1; SMILES [H+]
Reaction SMILES (left to right): [H][C@@]1(C2=CC=CN=C2)CCC[NH+]1C.CC1=C(C)C=C2C(=C1)NC1=C(NC(=O)NC1=O)N2C[C@H](O)[C@H](O)[C@H](O)COP(=O)([O-])[O-].O=O>>[H][C@@]1(C2=CN=CC=C2)CCC[NH2+]1.[H]C([H])=O.CC1=C(C)C=C2C(=C1)/N=C1/C(=O)[N-]C(=O)N=C1N2C[C@H](O)[C@H](O)[C@H](O)COP(=O)([O-])[O-].[H]O[H].[H+]
Status: approved, chemically balanced.

Enzymes curated in Swiss-Prot (3 proteins, 2 organisms):
- Nicotiana tabacum (Common tobacco): CYP82E4, Nicotine N-demethylase CYP82E4 (Q38Q87; physiological direction left-to-right; experimental; PMID:16192354, PMID:17102129)
- Nicotiana tomentosiformis (Tobacco): CYP82E3, Nicotine N-demethylase CYP82E3 (A1YJE2; physiological direction left-to-right; experimental; PMID:17102129); CYP82E4, Nicotine N-demethylase CYP82E4 (A1YJE3; physiological direction left-to-right; experimental; PMID:17102129)

Literature: PMID:17102129, PMID:16192354

These participants make up RHEA:70999: (S)-nicotine + reduced [NADPH--hemoprotein reductase] + O2 = (S)-nornicotine + formaldehyde + oxidized [NADPH--hemoprotein reductase] + H2O + H(+)
Cross-references: MetaCyc RXN-8248
